Bisoprolol
Canis lupus familiaris, Comparative Toxicogenomics Database, MeSH D017298

Effects on cell and tissue processes:
- Bisoprolol results in decreased regulation of heart rate, in Heart (PMID 8764276)
- Bisoprolol inhibits the reaction [Glyburide inhibits the reaction [Isoproterenol results in increased vasodilation]], in Heart, Blood Vessels (PMID 7905717)
